EC 3.6.1.1: inorganic diphosphatase (BRENDA) (part 9 of 17)
Reaction: diphosphate + H2O = 2 phosphate

Specific activity:
- 0.0185 mMol/g of tissue after 2 days of seed bud development; Gossypium hirsutum [Beknazarov 2007]
- activity of H+-PPase measured as K+/Na+-dependent diphosphate hydrolysis activity, phosphate uptake of vacuoles isolated from high phosphate and low phosphate cells, activity profiles, cellular phosphate content, overview; Catharanthus roseus [Ohnishi 2006]
- native activity at different developmental stages, highest activity at lung stage L3 cultured for 5 days, overview; Ascaris suum [Islam 2005]
- the activity of PPase2 measured in the presence of Mn2+ is greater than that of PPase1 measured in the presence of Mg2+; Vibrio cholerae serotype O1 [Salminen 2006]
- tissue-specific activities in absence and presence of salts, overview; Rattus norvegicus [Panda 2007a]
- 0.0002 µmol/min/mg (with triphosphate as substrate, at pH 9.1 and 37°C); Escherichia coli [Kohn 2012]
- 0.00705 µmol/min/mg (purified recombinant wild-type enzyme, pH 8.0, 37°C); Arabidopsis thaliana [May 2011]
- 0.0559 µmol/min/mg (with diphosphate as substrate, at pH 9.5 and 95°C); Pyrococcus furiosus [Yan 2013]
- 0.5 µmol/min/mg (liver enzyme in absence of NaCl); Rattus norvegicus [Panda 2007a]
- 1.13 µmol/min/mg (purified enzyme, pH 8.0, 80°C); Aquifex aeolicus [Hoe 2001]
- 101.6 µmol/min/mg (pH 8.0, 90°C); Pyrococcus horikoshii [Lu 2014]
- 12 µmol/min/mg; Escherichia coli [Josse 1971]
- 1200 µmol/min/mg (pH 6.2, 56°C); Thermoplasma acidophilum [Richter 1992a]
- 1233 µmol/min/mg; Methanothermobacter thermautotrophicus [van Alebeek 1994]
- 13 µmol/min/mg (crystallized enzyme); Escherichia coli [Josse 1971]
- 13.1 µmol/min/mg; Aspergillus oryzae [Gold 1973]
- 14.4 µmol/min/mg; Enterococcus faecalis [Lahti 1981]
- 141.7 µmol/min/mg; Helicobacter pylori [Oliva 2000]
- 142 µmol/min/mg (0.0025 mM substrate Mg-diphosphate, in presence of 0.0075 mM magnesium methylenediphosphonate); Escherichia coli [Sitnik 2007]
- 15 µmol/min/mg (hexameric mutant E145Q); Escherichia coli [Vainonen 2005]
- 154.3 µmol/min/mg (purified enzyme, pH 7.5); Leishmania major [Gomez-Garcia 2004]
- 157 µmol/min/mg (pH 8.0, 37°C, with Mg2+ as metal cofactor); Methanothrix thermoacetophila [Berger 2012]
- 1570 µmol/min/mg (recombinant enzyme); Caenorhabditis elegans [Ko 2007]
- 1800 µmol/min/mg; Geobacillus stearothermophilus [Hachimori 1975]
- 1986 µmol/min/mg; Sus scrofa [Hachimori 1983]
- 2.1 µmol/min/mg (diphosphate); Bos taurus [Hiraishi 1997]
- 2.52 µmol/min/mg (purified native enzyme); Hypophthalmichthys nobilis [Gao 2008]
- 2.7 µmol/min/mg; Aranda Christine [Ho 1985]
- 2.7 µmol/min/mg (isoform 1); Saccharum officinarum [Pwee 1995]
- 2170 µmol/min/mg (purified p26.1b); Papaver rhoeas [de Graaf 2006]
- 2320 µmol/min/mg (purified p26.1a); Papaver rhoeas [de Graaf 2006]
- 240 µmol/min/mg (purified native enzyme); Gossypium hirsutum [Beknazarov 2007]
- 280 µmol/min/mg (wild-type enzyme); Escherichia coli [Vainonen 2005]
- 30.8 µmol/min/mg (pH 3.0, 55°C); Sulfolobus acidocaldarius [Amano 1993]
- 320 µmol/min/mg; Desulfovibrio desulfuricans [Ware 1971]
- 33.6 µmol/min/mg; Streptococcus salivarius [Khandelwal 1981]
- 360 µmol/min/mg (0.015 mM substrate Mg-diphosphate, in presence or absence of 0.0075 mM magnesium methylenediphosphonate); Escherichia coli [Sitnik 2007]
- 478 µmol/min/mg; Sorghum bicolor [Krishnan 1988]
- 5375 µmol/min/mg; Bacillus subtilis [Kuhn 1998]
- 56.5 µmol/min/mg; Dunaliella salina [Mortain-Bertrand 1996]
- 592 µmol/min/mg; Zea mays [Rip 1971]
- 6 µmol/min/mg (isoform 2); Saccharum officinarum [Pwee 1995]
- 6.7 µmol/min/mg; Spinacia oleracea [Jiang 1997]
- 600 µmol/min/mg (at 25°C); Methanocaldococcus jannaschii [Kuhn 2000]
- 600-700 µmol/min/mg; Rattus norvegicus [Yoshida 1982]
- 617 µmol/min/mg (56°C); Sulfolobus acidocaldarius [Wakagi 1992]
- 617 µmol/min/mg (pH 6.5, 56°C); Sulfolobus acidocaldarius [Wakagi 1992]
- 650 µmol/min/mg (pH 3.3, 70°C); Sulfolobus acidocaldarius [Meyer 1992]
- 672.2 µmol/min/mg (pH 7.0, 70°C); Sulfolobus acidocaldarius [Meyer 1995]
- 680 µmol/min/mg; Oryctolagus cuniculus [Morita 1978]
- 7.75 µmol/min/mg (lung stage L3 cultured for 5 days); Ascaris suum [Islam 2005]
- 726 µmol/min/mg (pH 8.0, 37°C, with Mn2+ as metal cofactor); Methanothrix thermoacetophila [Berger 2012]
- 79.75 µmol/min/mg; Homo sapiens [Thuillier 1978]
- 80 µmol/min/mg; Amaranthus blitum [Mukherjee 1982]
- 8000 µmol/min/mg (at 85°C); Methanocaldococcus jannaschii [Kuhn 2000]
- 804.1 µmol/min/mg; Acidithiobacillus thiooxidans [Tominaga 1977]
- 82 µmol/min/mg (0.0025 mM substrate Mg-diphosphate, in absence of magnesium methylenediphosphonate); Escherichia coli [Sitnik 2007]
- 860 µmol/min/mg (pH 7.0, 75°C); Sulfolobus acidocaldarius [Hansen 1999]
- 940 µmol/min/mg (purified recombinant His-tagged enzyme); Ascaris suum [Islam 2005]

Function:
- AtPPA1 three-dimensional structure analysis and modelling, overview; Arabidopsis thaliana [Grzechowiak 2019]
- His21 and His86 are not essential for diphosphate hydrolysis, but are responsible for a shift in the optimal pH for the reaction compared with the Escherichia coli enzyme; Mycobacterium tuberculosis [Benini 2011]
- HvPPA is highly negative in surface charge, which explains its extreme resistance to organic solvents. Active site structure comparisons, overview. Three-dimensional homology modeling suggests HvPPA to have an OB fold consisting of a central beta-barrel structure and alpha-helices associated in a beta1-8-alpha1-beta9-alpha2 topology and to homo-oligomerize into a trimer and/or dimer of trimers. Active-site residues of diphosphate hydrolysis are found conserved in HvPPA, including Asp69, which is predicted to provide the carboxylate functional group that performs the nucleophilic attack on the diphosphate substrate when Mg2+ ions are present. The two cysteine residues, Cys24 and Cys85, of HvPPA are found in a Cys-X63-Cys configuration that is highly conserved among haloarchaeal PPAs and distinct from other class A type PPAs; Haloferax volcanii [McMillan 2016]
- MdVHP1 overexpression enhances tolerance to salt, PEG-mimic drought, cold and heat in transgenic apple calluses, which is related to an increased accumulation of proline and decreased MDA content compared with control calli. In addition, MdVHP1 overexpression confers improves tolerance to salt and drought in transgenic tomato, along with an increased ion accumulation, high RWC and low solute potential compared with wild-type, phenotypes, overview; Malus domestica [Dong 2011]
- MtPPA1 three-dimensional structure analysis and modelling, overview; Medicago truncatula [Grzechowiak 2019]
- OVP1 overexpression results in enhanced cold tolerance in transgenic rice, which is related to an increased integrity of cell membrane, decreased MDA content and accumulation of proline to higher level as compared with wild-type rice seedlings; Oryza sativa [Zhang 2011]
- ThPP1 protein is a hydrolase with the sites of metal binding protein, but having a tight single domain without the transmembrane structure; Eutrema halophilum [He 2017]
- active site structure analysis; Toxoplasma gondii, Plasmodium falciparum [Jamwal 2017]
- comparison of the primary structure of ehPPase with those of five other CBS-PPases. Molecular dynamic simulations, overview; Ethanoligenens harbinense [Anashkin 2016]
- inorganic diphosphatase containing a pair of regulatory CBS domains (CBS-PPase1) is allosterically inhibited by AMP and ADP and activated by ATP and diadenosine polyphosphatesegulated involving residue Arg276 at the interface of the regulatory and catalytic domains of CBS-PPase1, overview. The H-bond formed by the Arg276 sidechain is essential for signal transduction between the regulatory and catalytic domains within one subunit and between the catalytic but not regulatory domains of different subunits; Desulfitobacterium hafniense [Anashkin 2019]
- metal-binding sites are found in the DHH domain, whereas the substrate recruits ligands from both domains; Bacillus subtilis [Baykov 2017]
- metal-binding sites are found in the DHH domain, whereas the substrate recruits ligands from both domains. Structure-function analysis of canonical Family II PPases, catalytic reaction mechanism, detailed, overview; Streptococcus gordonii [Baykov 2017]
- modelling of the active site; Arabidopsis thaliana [May 2011]
- structure comparisons of CBS-PPases and molecular dynamic simulations, overview; Desulfitobacterium hafniense [Anashkin 2016]
- structure comparisons of substrate-bound enzymes from Mycobacterum tuberculosis and Escherichia coli, quantum mechanics/molecular mechanics (QM/MM) analysis. Mtb PPiase exhibits significant structural differences from the well characterized Escherichia coli PPiase in the vicinity of the bound diphosphate substrate. In Mtb PPiase, Asp89, rather than Asp54 as in Escherichia coli PPiase, can abstract a proton from a water molecule to activate it for a nucleophilic attack on the diphosphate substrate, catalytic reaction mechanism, detailed overview. Structure-function analysis. Asp54 does not play a major catalytic role, and another residue (e.g. Asp89) acts as a catalytic base; Mycobacterium tuberculosis [Pratt 2015]
- structure comparisons of substrate-bound enzymes from Mycobacterum tuberculosis and Escherichia coli, quantum mechanics/molecular mechanics (QM/MM) analysis. Mycobacterum tuberculosis PPiase exhibits significant structural differences from the well characterized Escherichia coli PPiase in the vicinity of the bound diphosphate substrate. In Escherichia coli PPiase, Asp54 , rather than Asp89 as in Mycobacterum tuberculosis PPiase, can abstract a proton from a water molecule to activate it for a nucleophilic attack on the diphosphate substrate, catalytic reaction mechanism, and structure-function analysis, overview; Escherichia coli [Pratt 2015]
- structure-function analysis of canonical Family II PPases, catalytic reaction mechanism, detailed, overview; Clostridium perfringens [Baykov 2017]
- structure-function analysis of canonical Family II PPases, catalytic reaction mechanism, detailed, overview. An Asn residue located in the DHH domain between the active site and subunit interface as lying at the crossroads of information paths connecting all sites within the enzyme dimer; Desulfitobacterium hafniense, Streptococcus agalactiae [Baykov 2017]
- the Family II PPase from Staphylococcus aureus adopts the closed conformation in the absence of substrate, which causes a further induced-fit conformational change in the loop containing a conserved Arg-Lys-Lys motif. Metal-binding sites are found in the DHH domain, whereas the substrate recruits ligands from both domains. Structure-function analysis of canonical Family II PPases, catalytic reaction mechanism, detailed, overview; Staphylococcus aureus [Baykov 2017]
- the catalytic residues are Asp11, Asp13, Thr113, and Lys147, structure-guided site-directed mutagenesis coupled with kinetic analysis of the mutant enzymes identifies the residues required for catalysis, substrate binding, and domain-domain association; Bacteroides thetaiotaomicron [Huang 2011]
- the hinge region plays an important role in opening and closing of the active site between the N- and C-terminal domains of PPase; Streptococcus gordonii [Ilias 2011]
- evolution (AtPPsPase1 belongs to the haloacid dehalogenase, HAD, superfamily); Arabidopsis thaliana [May 2011]
- evolution (Mycobacterium tuberculosis and Mycobacterium leprae genomes include genes for the only two family I inorganic pyrophosphatases known to contain two histidines in the active site, structure comparison of family I enzymes, overview); Mycobacterium tuberculosis [Benini 2011]
- evolution (PPases include membrane associated V-H+-PPases (vacuolar H+-translocating PPases) and soluble form PPases, where latter comprise two families that differ in their sequence and structure. Family I PPases are Mg2+ dependent enzymes known to exist as homo-hexamers in prokaryotes and dimers in eukaryotes6. Family II PPases are Mn2+-dependent enzymes with bi-domain structures, and active in dimeric or trimeric forms. Structure comparisons of the enzyme from Plasmodium falciparum (PfPPase) and Toxoplasma gondii (TgPPase), overview. Comparison of eukaryotic family I PPases reveal diversity in dimerization modes); Toxoplasma gondii [Jamwal 2017]
- evolution (PPases include membrane associated V-H+-PPases (vacuolar H+-translocating PPases) and soluble form PPases, where latter comprise two families that differ in their sequence and structure6. Family I PPases are Mg2+ dependent enzymes known to exist as homo-hexamers in prokaryotes and dimers in eukaryotes. Family II PPases are Mn2+ dependent enzymes with bi-domain structures, and active in dimeric or trimeric forms. Structure comparisons of the enzyme from Plasmodium falciparum (PfPPase) and Toxoplasma gondii (TgPPase), overview. Comparison of eukaryotic family I PPases reveals diversity in dimerization modes); Plasmodium falciparum [Jamwal 2017]
- evolution (enzyme BT2127 is a member of the haloalkanoate dehalogenase superfamily, HADSF); Bacteroides thetaiotaomicron [Huang 2011]
- evolution (family II soluble inorganic pyrophosphatase); Streptococcus gordonii [Ilias 2011]
- evolution (hierarchical clustering and three-dimensional (3D) homology modeling reveals that HvPPA is distinct in structure from characterized inorganic diphosphatases, PPAs. HvPPA beongs to the class A type inorganic diphosphatases, PPAs. Evolutionary relationships of archaeal PPAs, overview); Haloferax volcanii [McMillan 2016]
- evolution (soluble PPases belong to three nonhomologous families, of which family II is found in approximately a quarter of prokaryotic organisms, often pathogenic ones. Each subunit of dimeric canonical Family II PPases is formed by two domains connected by a flexible linker, with the active site located between the domains. The enzymes require both magnesium and a transition metal ion (manganese or cobalt) for maximal activity and are the most active among all PPase types. Soluble PPases convert diphosphate energy into heat, as opposed to membrane-bound PPases, which employ diphosphate energy to transport H+ or Na+ across membranes in plants and some bacteria, archaea, and protists. Soluble PPases belong to three nonhomologous families, I, II, and III. Family I PPases are found in all kingdoms of life, whereas Family II and Family III PPases are found in prokaryotes. Distribution of Family II PPases, overview); Streptococcus gordonii, Bacillus subtilis, Staphylococcus aureus, Clostridium perfringens, Desulfitobacterium hafniense, Streptococcus agalactiae [Baykov 2017]
- evolution (soluble PPases belong to three nonhomologous families, of which family II is found in approximately a quarter of prokaryotic organisms, often pathogenic ones. The enzymes require both magnesium and a transition metal ion (manganese or cobalt) for maximal activity and are the most active among all PPase types. Soluble PPases convert diphosphate energy into heat, as opposed to membrane-bound PPases, which employ diphosphate energy to transport H+ or Na+ across membranes in plants and some bacteria, archaea, and protists. Soluble PPases belong to three nonhomologous families, I, II, and III. Family I PPases are found in all kingdoms of life, whereas Family II and Family III PPases are found in prokaryotes. Distribution of Family II PPases, overview); Papaver rhoeas [Baykov 2017]
- evolution (the ThPP1 gene was a PPase family I member. ThPP1 gene exhibits a typical structural characteristic of PPase family); Eutrema halophilum [He 2017]
- evolution (the enzyme belongs to the CBS-PPases); Ethanoligenens harbinense, Desulfitobacterium hafniense [Anashkin 2016]
- malfunction (deletion of the low complexity asparagine-rich N-terminal region has an unexpected and substantial effect on the stability of PfPPase domain, resulting in aggregation and significant loss of enzyme activity); Plasmodium falciparum [Jamwal 2017]
- malfunction (knockdown of pyrophosphatase 1 decreases colony formation and viability of MCF-7 cells); Homo sapiens [Mishra 2015]
- malfunction (naturally occuring ehPPase mutant containing an inherent mutation in an otherwise conserved asparagine residue in a loop near the active site exhibits noncooperative hydrolysis kinetics); Ethanoligenens harbinense, Desulfitobacterium hafniense [Anashkin 2016]
- malfunction (replacement of the regulatory Asn residue with Ser abolishes the kinetic cooperativity in Desulfitobacterium hafniense CBS-PPase and modifies the effect of Ap4A on it); Desulfitobacterium hafniense, Streptococcus agalactiae [Baykov 2017]
- malfunction (the vacuolar H+-translocating pyrophosphatase (H+-PPase) loss-of-function fugu5 mutant is susceptible to drought and displays pleotropic postgerminative growth defects due to excess diphosphate. Stomatal closure after abscisic acid (ABA) treatment is delayed in vhp1-1, a fugu5 allele. In contrast, specific removal of diphosphate rescues all of the above fugu5 developmental and growth defects. Hydrolysis of PPi within guard cells alleviates delayed growth in fugu5-1. The GC1 promoter is properly expressed in guard cells in the fugu5-1 background. Stomatal development is mildly affected in fugu5-1. Dysfunction of H+-PPase in the fugu5 mutant leads to elevated cytosolic PPi levels and results in a pleiotropic phenotype. Mutant fugu5 plants exhibit seasonal fluctuations, growing better during the humid summer but exhibiting susceptibility to the dry winter. Recombinant expression of IPP1 in the guard cells of the pGC1::IPP1/fugu5-1 lines does not affect the palisade cell phenotype. Effect of pGC1::IPP1 expression on palisade tissue development and hypocotyl elongation, overview); Arabidopsis thaliana [Asaoka 2019]
- malfunction (tripolyphosphate is able to increase the F-ATPase activity in wild-type and Tc-sPPase RNAi beetles. sPPase gene knock-down influences polyP metabolism in mitochondria, mainly tripolyphosphate metabolism); Tribolium castaneum [Mirra 2019]
- malfunction (when treated with self S-RNases, apple pollen tubes show a marked growth inhibition, as well as a decrease in endogenous soluble diphosphatase activity and elevated levels of inorganic diphosphate. In addition, S-RNase is found to bind to two variable regions of MdPPa, resulting in a noncompetitive inhibition of its activity. Silencing of MdPPa expression leads to a reduction in pollen tube growth. tRNA aminoacylation is inhibited in self S-RNase-treated or MdPPa-silenced pollen tubes, resulting in the accumulation of uncharged tRNA, but this disturbance of tRNA aminoacylation is independent of RNase activity. Excess diphosphate causes uncharged tRNA accumulation in pollen tubes); Malus domestica [Li 2018]
- metabolism (PPase is an essential constitutive enzyme for energy metabolism and clearance of excess diphosphate); Thermus thermophilus [Mu 2009]
- metabolism (inorganic pyrophosphatase modulates polyphosphate metabolism in mitochondria and affects the link between mitochondrial activity and polyphosphate metabolism in Tibolium castaneum. Mitochondrial respiration modulates exopolyphosphatase activity (EC 3.6.1.11) only in wild-type beetles. The soluble form has a greater affinity for polyP3, and the membrane form has a greater affinity for polyP15, with only the soluble PPX activity being affected by Tc-sPPase RNAi); Tribolium castaneum [Mirra 2019]
- metabolism (the inorganic diphosphatase from Rhipicephalus microplus seems to be involved in polyphosphate metabolism); Rhipicephalus microplus [Cruz 2018]
- metabolism (the soluble pyrophosphatasem RNA exists in great copy numbers in cells of Methanosaeta thermophila); Methanothrix thermoacetophila [Berger 2012]
- physiological function (SRNase is necessary and sufficient for the pistil to reject self-pollen. S-RNase causes a decrease in sPPase activity and diphosphate accumulation in self-pollen tubes); Malus domestica [Li 2018]
- physiological function (V-PPase is an important element in the survival strategies of plants under cold stress. OVP1-enhanced cold tolerance is related to cell membrane integrity and proline accumulation); Oryza sativa [Zhang 2011]
- physiological function (diphosphate, a byproduct and regulator of numerous biosynthetic reactions, is converted to metabolizable phosphate via the action of specific constitutive enzymes-inorganic pyrophosphatases (PPases). Soluble PPases convert diphosphate energy into heat, as opposed to membrane-bound PPases, which employ diphosphate energy to transport H+ or Na+ across membranes in plants and some bacteria, archaea, and protists. Both PPase types can also catalyze the reverse reaction of diphosphate synthesis from phosphate, but this activity does not seem physiologically important); Streptococcus gordonii, Bacillus subtilis, Staphylococcus aureus, Streptococcus agalactiae [Baykov 2017]
- physiological function (diphosphate, a byproduct and regulator of numerous biosynthetic reactions, is converted to metabolizable phosphate via the action of specific constitutive enzymes-inorganic pyrophosphatases (PPases). Soluble PPases convert diphosphate energy into heat, as opposed to membrane-bound PPases, which employ diphosphate energy to transport H+ or Na+ across membranes in plants and some bacteria, archaea, and protists. Both PPase types can also catalyze the reverse reaction of diphosphate synthesis from phosphate, but this activity does not seem physiologically important. Family II PPase containing CBS domains are the only PPases that are regulated by a well-established universal mechanism based on adenine nucleotide binding to the auxiliary CBS domains); Clostridium perfringens, Desulfitobacterium hafniense [Baykov 2017]
- physiological function (diphosphate, a byproduct and regulator of numerous biosynthetic reactions, is converted to metabolizable phosphate via the action of specific constitutive enzymes-inorganic pyrophosphatases (PPases). Soluble PPases convert diphosphate energy into heat, as opposed to membrane-bound PPases, which employ diphosphate energy to transport H+ or Na+ across membranes in plants and some bacteria, archaea, and protists. Both PPase types can also catalyze the reverse reaction of diphosphate synthesis from phosphate, but this activity does not seem physiologically important. Phosphorylation of the Family I PPase from the flowering plant, Papaver rhoeas, suppresses PPase activity and is a key event in preventing self-fertilization); Papaver rhoeas [Baykov 2017]
- physiological function (ehPPase lacks kinetic cooperativity and is not regulated by adenine nucleotides. ehPPase shows insensitivity (below 10% activity change) to adenine nucleotides (AMP, ADP, ATP and diadenosine polyphosphates, ApnA, with n=3-6) over a wide range of substrate concentrations (0.001-0.30 mM), metal cofactor concentrations (0.05-20 mM), and nucleotide concentrations (10 nM-1.0 mM) for mononucleotides and 0.01 nM-0.1 mM for dinucleotides); Ethanoligenens harbinense [Anashkin 2016]

References:
[Gold 1973] Gold, E.W.; Veitch, F.P. Studies on a pyrophosphatase and glucose-6-phosphatase from Aspergillus oryzae (1973), Biochim. Biophys. Acta, 327, 166-175.
[Krishnan 1988] Krishnan, V.A.; Gnanam, A. Properties and regulation of Mg2+-dependent chloroplast inorganic pyrophosphatase from Sorghum vulgare leaves (1988), Arch. Biochem. Biophys., 260, 277-284.
[Ho 1985] Ho, K.K.; Khos, K.L. Alkaline inorganic pyrophosphatase from orchid leaves (1985), Phytochemistry, 24, 2529-2532.
[Hachimori 1983] Hachimori, A.; Fujii, T.; Ohki, K.; IIisuka, E. Purification and properties of inorganic pyrophosphatase from porcine brain (1983), J. Biochem., 93, 257-264.
[Mukherjee 1982] Mukherjee, J.J.; Pal, P.R. Distribution of alkaline inorganic pyrophosphatase in leaves of different families of plants and partial characterization of the enzyme from Amaranthus blitum L. (1982), Agric. Biol. Chem., 46, 2735-2740.
[Yoshida 1982] Yoshida, C.; Shah, H.; Weinhouse, S. Purification and properties of inorganic pyrophosphatase of rat liver and hepatoma 3924A (1982), Cancer Res., 42, 3526-3531.
[Khandelwal 1981] Khandelwal, R.L.; Hamilton, I.R. Inorganic pyrophosphatase activity in oral Streptococci: purification and properties of the enzyme from Streptococcus salivarius (1981), Can. J. Biochem., 60, 452-462.
[Lahti 1981] Lahti, R.; Niemi, T. Purification and some properties of inorganic pyrophosphatase from Streptococcus faecalis (1981), J. Biochem., 90, 79-85.
[Thuillier 1978] Thuillier, L. Purification and kinetic properties of human erythrocyte Mg2+-dependent inorganic pyrophosphatase (1978), Biochim. Biophys. Acta, 524, 198-206.
[Morita 1978] Morita, J.; Yasui, T. Purification and some properties of a neutral muscle pyrophosphatase (1978), J. Biochem., 83, 719-726.
[Tominaga 1977] Tominaga, N.; Mori, T. Purification and characterization of inorganic pyrophosphatase from Thiobacillus thiooxidans (1977), J. Biochem., 81, 477-483.
[Hachimori 1975] Hachimori, A.; Takeda, A.; Kaibuchi, M.; Ohkawara, N.; Samejima, T. Purification and characterization of inorganic pyrophosphatase from Bacillus stearothermophilus (1975), J. Biochem., 77, 1177-1183.
[Josse 1971] Josse, J.; Wong, S.C.K. Inorganic Pyrophosphatase of Escherichia coli (1971), The Enzymes, 3rd Ed. (Boyer, P. D. , ed. ), 4, 499-527.
[Rip 1971] Rip, J.W.; Rauser, W.E. Partial purification and some properties of alkaline inorganic pyrophosphatase from Zea mays leaves (1971), Phytochemistry, 10, 2615-2619.
[Ware 1971] Ware, D.A.; Postgate, J.R. Physiological and chemical properties of a reductant-activated inorganic pyrophosphatase from Desulfovibrio desulfuricans (1971), J. Gen. Microbiol., 67, 145-160.
[Kuhn 2000] Kuhn, N.J.; Wadeson, A.; Ward, S.; Young, T.W. Methanococcus jannaschii ORF mj0608 codes for a class C inorganic pyrophosphatase protected by Co2+ or Mn2+ ions against fluoride inhibition (2000), Arch. Biochem. Biophys., 379, 292-298.
[Oliva 2000] Oliva, G.; Romero, I.; Ayala, G.; Barrios-Jacobo, I.; Celis, H. Characterization of the inorganic pyrophosphatase from the pathogenic bacterium Heliobacter pylori (2000), Arch. Microbiol., 174, 104-110.
[Kuhn 1998] Kuhn, N.J.; Ward, S. Purification, properties, and multiple forma of a manganese-activated inorganic pyrophosphatase from Bacillus subtilis (1998), Arch. Biochem. Biophys., 354, 47-56.
[Jiang 1997] Jiang, S.S.; Fan, L.L.; Yang, S.J.; Kuo, S.Y.; Pan, R.L. Purification and characterization of thylakoid membrane-bound inorganic pyrophosphatase from Spinacia oleracea L. (1997), Arch. Biochem. Biophys., 346, 105-112.
[Hiraishi 1997] Hiraishi, H.; Ohmagari, T.; Otsuka, Y.; Yokoi, F.; Kumon, A. Purification and characterization of hepatic inorganic pyrophosphatase hydrolysing imidodiphosphate (1997), Arch. Biochem. Biophys., 341, 153-159.
[Mortain-Bertrand 1996] Mortain-Bertrand, A.; Amrani, A.; Davail, S.; Rey, P.; Suire, C.; Lamant, A. Purification and characterization of the plastidial inorganic pyrophosphatase from Dunaliella salina (1996), Plant Physiol. Biochem., 34, 343-352.
[Pwee 1995] Pwee, K.H.; Ho, K.K. Identification and characterization of two isoforms of soluble alkaline inorganic pyrophosphatase from sugar cane leaves (1995), Plant Physiol. Biochem., 33, 39-46.
[van Alebeek 1994] van Alebeek, G.J.W.; Keltjens, J.T.; van der Drift, C. Purification and characterization of inorganic pyrophosphatase from Methanobacterium thermoautotrophicum (strain H) (1994), Biochim. Biophys. Acta, 1206, 231-239.
[Wakagi 1992] Wakagi, T.; Lee, C.H.; Oshima, T. An extemely stable inorganic pyrophosphatase purified from the cytosol of a thermoacidophilic archaebacterium, Sulfolobus acidcaldarius strain 7 (1992), Biochim. Biophys. Acta, 1120, 289-296.
[Gomez-Garcia 2004] Gomez-Garcia, M.R.; Ruiz-Perez, L.M.; Gonzalez-Pacanowska, D.; Serrano, A. A novel calcium-dependent soluble inorganic pyrophosphatase from the trypanosomatid Leishmania major (2004), FEBS Lett., 560, 158-166.
[Hoe 2001] Hoe, H.S.; Kim, H.K.; Kwon, S.T. Expression in Escherichia coli of the thermostable inorganic pyrophosphatase from the Aquifex aeolicus and purification and characterization of the recombinant enzyme (2001), Protein Expr. Purif., 23, 242-248.
[Vainonen 2005] Vainonen, J.P.; Vorobyeva, N.N.; Rodina, E.V.; Nazarova, T.I.; Kurilova, S.A.; Skoblov, J.S.; Avaeva, S.M. Metal-free PPi activates hydrolysis of MgPPi by an Escherichia coli inorganic pyrophosphatase (2005), Biochemistry (Moscow), 70, 69-78.
[Salminen 2006] Salminen, A.; Ilias, M.; Belogurov, G.A.; Baykov, A.A.; Lahti, R.; Young, T. Two soluble pyrophosphatases in Vibrio cholerae: transient redundancy or enduring cooperation? (2006), Biochemistry (Moscow), 71, 978-982.
[Islam 2005] Islam, M.K.; Miyoshi, T.; Yamada, M.; Tsuji, N. Pyrophosphatase of the roundworm Ascaris suum plays an essential role in the worms molting and development (2005), Infect. Immun., 73, 1995-2004.
[Ohnishi 2006] Ohnishi, M.; Mimura, T.; Tsujimura, T.; Mitsuhashi, N.; Washitani-Nemoto, S.; Maeshima, M.; Martinoia, E. Inorganic phosphate uptake in intact vacuoles isolated from suspension-cultured cells of Catharanthus roseus (L.) G. Don under varying Pi status (2006), Planta, 225, 711-718.
[Meyer 1995] Meyer, W.; Moll, R.; Kath, T.; Schäfer, G. Purification, cloning, and sequencing of archaebacterial pyrophosphatase from the extreme thermoacidophile Sulfolobus acidocaldarius (1995), Arch. Biochem. Biophys., 319, 149-156.
[Hansen 1999] Hansen, T.; Urbanke, C.; Leppänen, V.M.; Goldman, A.; Brandenburg, K.; Schäfer, G. The extreme thermostable pyrophosphatase from Sulfolobus acidocaldarius: enzymatic and comparative biophysical characterization (1999), Arch. Biochem. Biophys., 363, 135-147.
[Meyer 1992] Meyer, W.; Schäfer, G. Characterization and purification of a membrane-bound archaebacterial pyrophosphatase from Sulfolobus acidocaldarius (1992), Eur. J. Biochem., 207, 741-746.
[Beknazarov 2007] Beknazarov, B.O.; Valikhanov, M.N. Properties of cotton inorganic pyrophosphatase (2007), Appl. Biochem. Microbiol., 43, 153-158.
[Sitnik 2007] Sitnik, T.S.; Avaeva, S.M. Binding of substrate at the effector site of pyrophosphatase increases the rate of its hydrolysis at the active site (2007), Biochemistry (Moscow), 72, 68-76.
[Panda 2007a] Panda, H.; Pandey, R.S.; Debata, P.R.; Supakar, P.C. Age-dependent differential expression and activity of rat liver cytosolic inorganic pyrophosphatase gene (2007), Biogerontology, 8, 517-525.
[Ko 2007] Ko, K.M.; Lee, W.; Yu, J.R.; Ahnn, J. PYP-1, inorganic pyrophosphatase, is required for larval development and intestinal function in C. elegans (2007), FEBS Lett., 581, 5445-5453.
[Gao 2008] Gao, R.; Xue, C.; Yuan, L.; Zhang, J.; Li, Z.; Xue, Y.; Feng, H. Purification and characterization of pyrophosphatase from bighead carp (Aristichthys nobilis) (2008), Lebensm. Wiss. Technol., 41, 254-261.
[de Graaf 2006] de Graaf, B.H.; Rudd, J.J.; Wheeler, M.J.; Perry, R.M.; Bell, E.M.; Osman, K.; Franklin, F.C.; Franklin-Tong, V.E. Self-incompatibility in Papaver targets soluble inorganic pyrophosphatases in pollen (2006), Nature, 444, 490-493.
[Mu 2009] Mu, H.; Zhou, S.M.; Xia, Y.; Zou, H.; Meng, F.; Yan, Y.B. Inactivation and unfolding of the hyperthermophilic inorganic pyrophosphatase from Thermus thermophilus by sodium dodecyl sulfate (2009), Int. J. Mol. Sci., 10, 2849-2859.
[Benini 2011] Benini, S.; Wilson, K. Structure of the Mycobacterium tuberculosis soluble inorganic pyrophosphatase Rv3628 at pH 7.0 (2011), Acta Crystallogr. Sect. F, 67, 866-870.
[Huang 2011] Huang, H.; Patskovsky, Y.; Toro, R.; Farelli, J.D.; Pandya, C.; Almo, S.C.; Allen, K.N.; Dunaway-Mariano, D. Divergence of structure and function in the haloacid dehalogenase enzyme superfamily: Bacteroides thetaiotaomicron BT2127 is an inorganic pyrophosphatase (2011), Biochemistry, 50, 8937-8949.
[May 2011] May, A.; Berger, S.; Hertel, T.; Koeck, M. The Arabidopsis thaliana phosphate starvation responsive gene AtPPsPase1 encodes a novel type of inorganic pyrophosphatase (2011), Biochim. Biophys. Acta, 1810, 178-185.
[Amano 1993] Amano, T.; Wakagi, T.; Oshima, T. An ecto-enzyme from Sulfolobus acidocaldarius strain 7 which catalyzes hydrolysis of inorganic pyrophosphate, ATP, and ADP: purification and characterization (1993), J. Biochem., 114, 329-333.
[Ilias 2011] Ilias, M.; White, S.A.; Young, T.W. Isoleucine 259 and isoleucine 260 residues in Streptococcus gordonii soluble inorganic pyrophosphatase play an important role in enzyme activity (2011), J. Biosci. Bioeng., 112, 8-13.
[Dong 2011] Dong, Q.L.; Liu, D.D.; An, X.H.; Hu, D.G.; Yao, Y.X.; Hao, Y.J. MdVHP1 encodes an apple vacuolar H(+)-PPase and enhances stress tolerance in transgenic apple callus and tomato (2011), J. Plant Physiol., 168, 2124-2133.
[Zhang 2011] Zhang, J.; Li, J.; Wang, X.; Chen, J. OVP1, a vacuolar H+-translocating inorganic pyrophosphatase (V-PPase), overexpression improved rice cold tolerance (2011), Plant Physiol. Biochem., 49, 33-38.
[Berger 2012] Berger, S.; Welte, C.; Deppenmeier, U. Acetate activation in Methanosaeta thermophila: characterization of the key enzymes pyrophosphatase and acetyl-CoA synthetase (2012), Archaea, 2012, 315153.
[Richter 1992a] Richter, O.M.; Schäfer, G. Purification and enzymic characterization of the cytoplasmic pyrophosphatase from the thermoacidophilic archaebacterium Thermoplasma acidophilum (1992), Eur. J. Biochem., 209, 343-349.
[Lu 2014] Lu, D.; Xie, G.; Gao, R. Cloning, purification, and characterization of inorganic pyrophosphatase from the hyperthermophilic archaea Pyrococcus horikoshii (2014), Protein Expr. Purif., 99, 94-98.
[Yan 2013] Yan, X.; Dong, Q.; Zheng, M.; Yang, Z. Characterization of a family I-liked alkaline-resistant inorganic pyrophosphatase from the hyperthermophilic archaeon Pyrococcus furiosus for rapid determination of sugar nucleotidyltransferase at high temperature (2013), J. Mol. Catal. B, 98, 15-20.
[Mishra 2015] Mishra, D.R.; Chaudhary, S.; Krishna, B.M.; Mishra, S.K. Identification of critical elements for regulation of inorganic pyrophosphatase (PPA1) in MCF7 breast cancer cells (2015), PLoS ONE, 10, e0124864.
[Kohn 2012] Kohn, G.; Delvaux, D.; Lakaye, B.; Servais, A.C.; Scholer, G.; Fillet, M.; Elias, B.; Derochette, J.M.; Crommen, J.; Wins, P.; Bettendorff, L. High inorganic triphosphatase activities in bacteria and mammalian cells: identification of the enzymes involved (2012), PLoS ONE, 7, e43879.
[McMillan 2016] McMillan, L.J.; Hepowit, N.L.; Maupin-Furlow, J.A. Archaeal inorganic pyrophosphatase displays robust activity under high-salt conditions and in organic solvents (2016), Appl. Environ. Microbiol., 82, 538-548 .
[Anashkin 2019] Anashkin, V.A.; Orlov, V.N.; Lahti, R.; Baykov, A.A. An arginine residue involved in allosteric regulation of cystathionine beta-synthase (CBS) domain-containing pyrophosphatase (2019), Arch. Biochem. Biophys., 662, 40-48 .
[Mirra 2019] Mirra, B.; Carvalho, K.; Curitiba, B.; Ribeiro, L.; Moraes, J.; da Silva, J.R.; Costa, E.P.; da Fonseca, R.N.; Campos, E. Inorganic pyrophosphatase from the red flour beetle (Tribolium castaneum) modulates mitochondrial polyphosphate metabolism (2019), Arch. Insect Biochem. Physiol., 102, e21606 .
[Anashkin 2016] Anashkin, V.A.; Salminen, A.; Vorobjeva, N.N.; Lahti, R.; Baykov, A.A. An asparagine residue mediates intramolecular communication in nucleotide-regulated pyrophosphatase (2016), Biochem. J., 473, 2097-2107 .
[Grzechowiak 2019] Grzechowiak, M.; Ruszkowski, M.; Sliwiak, J.; Szpotkowski, K.; Sikorski, M.; Jaskolski, M. Crystal structures of plant inorganic pyrophosphatase, an enzyme with a moonlighting autoproteolytic activity (2019), Biochem. J., 476, 2297-2319 .
[Baykov 2017] Baykov, A.A.; Anashkin, V.A.; Salminen, A.; Lahti, R. Inorganic pyrophosphatases of family II - two decades after their discovery (2017), FEBS Lett., 591, 3225-3234 .
[Cruz 2018] Cruz, C.S.; Costa, E.P.; Machado, J.A.; Silva, J.N.; Romeiro, N.C.; Moraes, J.; Silva, J.R.; Fonseca, R.N.; Vaz, I.S.; Logullo, C.; Campos, E. A soluble inorganic pyrophosphatase from the cattle tick Rhipicephalus microplus capable of hydrolysing polyphosphates (2018), Insect Mol. Biol., 27, 260-267 .
[Pratt 2015] Pratt, A.C.; Dewage, S.W.; Pang, A.H.; Biswas, T.; Barnard-Britson, S.; Cisneros, G.A.; Tsodikov, O.V. Structural and computational dissection of the catalytic mechanism of the inorganic pyrophosphatase from Mycobacterium tuberculosis (2015), J. Struct. Biol., 192, 76-87 .
[Li 2018] Li, W.; Meng, D.; Gu, Z.; Yang, Q.; Yuan, H.; Li, Y.; Chen, Q.; Yu, J.; Liu, C.; Li, T. Apple S-RNase triggers inhibition of tRNA aminoacylation by interacting with a soluble inorganic pyrophosphatase in growing self-pollen tubes invitro (2018), New Phytol., 218, 579-593 .
[Asaoka 2019] Asaoka, M.; Inoue, S.I.; Gunji, S.; Kinoshita, T.; Maeshima, M.; Tsukaya, H.; Ferjani, A. Excess pyrophosphate within guard cells delays stomatal closure (2019), Plant Cell Physiol., 60, 875-887 .
[He 2017] He, R.; Yu, G.; Han, X.; Han, J.; Li, W.; Wang, B.; Huang, S.; Cheng, X. ThPP1 gene, encodes an inorganic pyrophosphatase in Thellungiella halophila, enhanced the tolerance of the transgenic rice to alkali stress (2017), Plant Cell Rep., 36, 1929-1942 .
[Jamwal 2017] Jamwal, A.; Yogavel, M.; Abdin, M.Z.; Jain, S.K.; Sharma, A. Structural and biochemical characterization of apicomplexan inorganic pyrophosphatases (2017), Sci. Rep., 7, 5255 .